Organism: Dictyostelium discoideum (Social amoeba)

Sub-pathway: geranyl diphosphate from dimethylallyl diphosphate and isopentenyl diphosphate
Step 1 of 1: Probable farnesyl diphosphate synthase DDB_G0268742, gene DDB_G0268742, UniProt Q55EU7, EC 2.5.1.10, 2.5.1.1
  isopentenyl diphosphate + dimethylallyl diphosphate = (2E)-geranyl diphosphate + diphosphate [RHEA:22408]
  isopentenyl diphosphate + (2E)-geranyl diphosphate = (2E,6E)-farnesyl diphosphate + diphosphate [RHEA:19361]
  Cofactors: Mg(2+)
  Regulation: Inhibited by aminobisphosphonate drugs (aBP), such as risedronate and alendronate.
  Location: Cytoplasm
Step 1 of 1: Probable farnesyl diphosphate synthase DDB_G0278823, gene DDB_G0278823, UniProt Q54XP1, EC 2.5.1.10, 2.5.1.1
  isopentenyl diphosphate + dimethylallyl diphosphate = (2E)-geranyl diphosphate + diphosphate [RHEA:22408]
  isopentenyl diphosphate + (2E)-geranyl diphosphate = (2E,6E)-farnesyl diphosphate + diphosphate [RHEA:19361]
  Cofactors: Mg(2+)
  Regulation: Inhibited by aminobisphosphonate drugs (aBP), such as risedronate and alendronate.
  Location: Cytoplasm
  Function: Key enzyme in isoprenoid biosynthesis which catalyzes the formation of farnesyl diphosphate (FPP), a sterol precursor.
Step 1 of 1: Farnesyl diphosphate synthase, gene fps, UniProt Q9NH03, EC 2.5.1.10, 2.5.1.1
  isopentenyl diphosphate + dimethylallyl diphosphate = (2E)-geranyl diphosphate + diphosphate [RHEA:22408]
  isopentenyl diphosphate + (2E)-geranyl diphosphate = (2E,6E)-farnesyl diphosphate + diphosphate [RHEA:19361]
  Cofactors: Mg(2+)
  Regulation: Inhibited by aminobisphosphonate drugs (aBP), such as risedronate and alendronate.
  Location: Cytoplasm
  Function: Key enzyme in isoprenoid biosynthesis which catalyzes the formation of farnesyl diphosphate (FPP), a sterol precursor. Involved in the inhibition of cell growth.
Step 1 of 1: Geranylgeranyl pyrophosphate synthase, gene ggps1, UniProt Q54BK1, EC 2.5.1.-, 2.5.1.1, 2.5.1.29, 2.5.1.10
  isopentenyl diphosphate + dimethylallyl diphosphate = (2E)-geranyl diphosphate + diphosphate [RHEA:22408]
  isopentenyl diphosphate + (2E)-geranyl diphosphate = (2E,6E)-farnesyl diphosphate + diphosphate [RHEA:19361]
  isopentenyl diphosphate + (2E,6E)-farnesyl diphosphate = (2E,6E,10E)-geranylgeranyl diphosphate + diphosphate [RHEA:17653]
  Cofactors: Mg(2+)
  Location: Cytoplasm
  Function: Catalyzes the trans-addition of the three molecules of IPP onto DMAPP to form geranylgeranyl pyrophosphate, an important precursor of carotenoids and geranylated proteins.

Pathway: geranyl diphosphate biosynthesis (isoprenoid biosynthesis) in Dictyostelium discoideum (Social amoeba).
